Sco-GEM: Aromatic Compound degradation
Organism: Streptomyces coelicolor A3(2)
4 reactions and 7 genes.
The model file names no subsystems; reactions are grouped by the subsystem or pathway that their identifiers have in BiGG, VMH, KEGG or MetaCyc, so a group may be only a fragment of its pathway.

1. benzyl alcohol dehydrogenase, EC 1.1.1.90
   benzylalcohol + NAD+ <=> benzaldehyde + H+ + NADH  (cytoplasm)
   Genes: G_SCO6442

2. benzaldehyde dehydrogenase;4-hydroxybenzaldehyde dehydrogenase, EC 1.2.1.28
   benzaldehyde + H2O + NAD+ <=> benzoate + 2 H+ + NADH  (cytoplasm)
   Genes: G_SCO7436

3. succinyl-CoA:benzylsuccinate CoA-transferase, EC 2.8.3.15
   (R)-2-benzylsuccinate + Succinyl-CoA <=> (R)-benzylsuccinyl-CoA + Succinate  (cytoplasm)
   Genes: G_SCO0362 or SCO6583

4. NAD+-4-hydroxybenzaldehyde dehydrogenase;4-hydroxybenzoate dehydrogenase, EC 1.2.1.64
   4-hydroxybenzaldehyde + H2O + NAD+ => 4-hydroxybenzoate + 2 H+ + NADH  (cytoplasm)
   Genes: SCE9.27c or SC5H4.03 or G_SCO6793 or G_SCO7436